Organism: Caulobacter sp. K31
Source: RegPrecise 3
Regulator type: RNA regulatory element
Size: 1 genes in 1 operons
Method: comparative genomics reconstruction; positions are relative to the first gene's start codon

Regulated operons:
- moaA. Element: GATGAAACTCGCTCC... at -126 (score 75.8). Genes: moaA (Caul_3860): Molybdenum cofactor biosynthesis protein MoaA.

Regulon: MOCO_RNA_motif regulon
Biological process: Molybdopterin biosynthesis; Molybdenum homeostasis
Effector: Molybdenum
Regulator family: RF01055
Regulog: MOCO_RNA_motif - Caulobacterales
